# phosphoinositide phospholipase C (phosphoinositide phospholipase C 1, PLC1, UniProt Q39032)

Organism: Arabidopsis thaliana
Cofactors: Calcium
EC: 3.1.4.11

## Reactions catalysed
1-phosphatidyl-1D-myo-inositol 4,5-bisphosphate + Water => Inositol 1,4,5-trisphosphate + Hydrogen Ion + 1,2-Diacyl-sn-glycerol

## Function
Phosphoinositide phospholipase C is a cell membrane-associated enzyme that catalyzes a reaction in the D-myo-inositol (1,4,5)-trisphosphate biosynthesis pathway whereby a 1-phosphatidyl-1D-myo-inositol 4,5-bisphosphate is converted to D-myo-inositol (1,4,5)-trisphosphate. In Arabidopsis thaliana, phosphoinositide phospholipase C is encoded by 2 differentially expressed genes (PLC1, PLC2). It requires calcium as a cofactor.